Curated chemical-gene interactions, Comparative Toxicogenomics Database
Organism: Homo sapiens

The compound results in decreased activity of protein:
- KCNH2 (PMID 19915712)

Interactions in context:
- the compound inhibits the reaction [KCNA10 protein results in increased transport of Potassium] (PMID 10836990)

Effects on cell and tissue processes:
- the compound inhibits the reaction [Arsenic Trioxide results in increased cell death], in HeLa Cells (PMID 16196273)
- the compound results in increased negative regulation of membrane repolarization during atrial cardiac muscle cell action potential, in Heart Atria (PMID 30416051)
- [[Tretinoin results in increased positive regulation of response to drug] which results in increased susceptibility to the compound] which results in increased negative regulation of membrane repolarization during atrial cardiac muscle cell action potential, in Induced Pluripotent Stem Cells, Myocytes, Cardiac (PMID 30416051)
- [Tretinoin results in increased positive regulation of response to drug] which results in increased susceptibility to the compound, in Induced Pluripotent Stem Cells, Myocytes, Cardiac (PMID 30416051)
- the compound affects the reaction [Eugenol inhibits the reaction [Serotonin results in increased vasoconstriction]], in Umbilical Arteries (PMID 35318036)
- the compound promotes the reaction [Farnesol analog inhibits the reaction [Serotonin results in increased vasoconstriction]], in Umbilical Veins (PMID 37816450)
- the compound inhibits the reaction [Colforsin results in increased vasodilation], in Coronary Vessels, Arterioles (PMID 29161755)
- the compound inhibits the reaction [Isoproterenol results in increased vasodilation], in Coronary Vessels, Arterioles (PMID 29161755)

Compound: 4-Aminopyridine (MeSH D015761)
